Casini2022 - genome scale metabolic model (iMTD22IC) of Methanothermobacter thermautotrophicus Delta H (BioModels MODEL2211290001): Methanogenesis: H2 Activation
Organism: Methanothermobacter thermautotrophicus str. Delta H
5 reactions and 50 genes.

1. MvhADG: F420-non reducing [NiFe]-hydrogenase associated with HdrABC: heterodisulfide reductase (MVHHDR)
   2 H2, dihydrogen + oxidized ferredoxin + CoB-CoM heterodisulfide, Coenzyme M-HTP heterodisulfide, CoM-S-S-CoB, Coenzyme M 7-mercaptoheptanoylthreonine-phosphate heterodisulfide <-> reduced ferredoxin + coenzyme M, 2-mercaptoethanesulfonate, 2-mercaptoethanesulphonic acid + coenzyme B, HTP + 2 Intracellular proton, H+_c  (cytosol)
   Genes: ISG35_05380 and ISG35_05385 and ISG35_05390 and ISG35_05395 and ISG35_06590 and ISG35_09010 and ISG35_09005

2. FrhABG: F420 reducing NiFe hydrogenase (FRH), EC 1.12.98.1
   H2, dihydrogen + oxidized coenzyme F420 (8-hydroxy-5-deazaflavin) + Intracellular proton, H+_c <-> reduced coenzyme F420 (8-hydroxy-5-deazaflavin)  (cytosol)
   Genes: ISG35_06195 and ISG35_06190 and ISG35_06185 and ISG35_06180

3. Hmd: Fe hydrogenase H2 forming methylene H4MPT dehydrogenase (HMD), EC 1.12.98.2
   5,10-Methenyltetrahydromethanopterin + H2, dihydrogen <-> 5,10-Methylenetetrahydromethanopterin + Intracellular proton, H+_c  (cytosol)
   Genes: ISG35_05425

4. EhaA-T: Energy-converting [NiFe]-hydrogenase; membraneassociated; Na+-dependent; mainly anabolic function (Eha), EC 1.12.7.2
   2 Sodium cation, Na+_e [extracellular] + H2, dihydrogen [cytosol] + oxidized ferredoxin [cytosol] -> 2 Intracellular proton, H+_c [cytosol] + 2 Sodium cation, Na+_c [cytosol] + reduced ferredoxin [cytosol]
   Genes: ISG35_01775 and ISG35_01780 and ISG35_01785 and ISG35_01790 and ISG35_01795 and ISG35_01800 and ISG35_01805 and ISG35_01810 and ISG35_01815 and ISG35_01820 and ISG35_01825 and ISG35_01830 and ISG35_01835 and ISG35_01840 and ISG35_01845 and ISG35_01850 and ISG35_01855 and ISG35_01860 and ISG35_01865 and ISG35_01870 and ISG35_01875

5. EhbA-Q: Energy-converting [NiFe]-hydrogenase; membraneassociated; Na+-dependent; mainly anabolic function (Ehb), EC 1.12.7.2
   2 Sodium cation, Na+_e [extracellular] + H2, dihydrogen [cytosol] + oxidized ferredoxin [cytosol] -> 2 Intracellular proton, H+_c [cytosol] + 2 Sodium cation, Na+_c [cytosol] + reduced ferredoxin [cytosol]
   Genes: ISG35_05885 and ISG35_05890 and ISG35_05895 and ISG35_05900 and ISG35_05905 and ISG35_05910 and ISG35_05915 and ISG35_05920 and ISG35_05925 and ISG35_05930 and ISG35_05935 and ISG35_05940 and ISG35_05945 and ISG35_05950 and ISG35_05955 and ISG35_05960 and ISG35_05965